Reaction: 3-Hydroxy-2-(Phosphonooxy)-2-propenoate (MNXM166176) + Protein histidine (MNXM3704) = 3-hydroxypyruvate (MNXM392) + Protein N-phosphohistidine (MNXM730390)
Not balanced or not checked.

The same reaction in each source database:
- SABIO-RK: Protein N-phosphohistidine + 3-Hydroxypyruvate = Protein histidine + 3-Hydroxy-2-(Phosphonooxy)-2-propenoate

Names: phosphoenolpyruvate--protein phosphotransferase
EC numbers: 2.7.3.9 (phosphoenolpyruvate--protein phosphotransferase)
Source identifiers: SABIO-RK 10440
MetaNetX MNXR129719
